MNXR206036: reaction in the MetaNetX namespace

Reaction: PMF [side 1] + Lysyl-Tyrosyl-Isoleucine [side 1] = PMF [side 2] + Lysyl-Tyrosyl-Isoleucine [side 2]
Mass and charge balanced. Transport between compartments.
Compounds:
- PMF (MNXM01; mnx:PMF), H, charge 1, SMILES [H+]
- Lysyl-Tyrosyl-Isoleucine (MNXM1560672; vmhM:lystyrile), C21H35N4O5, charge 1, SMILES CCC(C)C(N=C(O)C(CC1=CC=C(O)C=C1)N=C(O)C(N)CCCC[NH3+])C(=O)O

The same reaction in each source database:
- VMH LYSTYRILEt: h [extracellular] + Lysyl-Tyrosyl-Isoleucine [extracellular] => h [cytosol] + Lysyl-Tyrosyl-Isoleucine [cytosol]
